Possible Homo sapiens genes, matched automatically to the figure's text: MAPK3, NRAS, KRAS, TGFBR2, HRAS, MAPK1, TGFB1

Caption: Microenvironmental and spatial regulation of signaling pathways controlling EMT. The RAS–ERK1/ERK2 pathway is an example of a signaling module that is responsive to microenvironmental cues and requires specific subcellular localization to determine the consequences of gene expression and tumor phenotype. A simplified version of this complex process is illustrated in the diagram. ECM components interact with integrin receptors at the cell surface (step 1) and the affinity of this interaction is modified by growth-factor-regulated signaling, in a process known as ‘inside-out signaling’ (steps 1–3). Conversely, the affinity of the integrin–ECM interaction affects growth-factor-regulated signaling, in a process known as ‘outside-in signaling’ (steps 2–3). The collective interactions between integrins and growth factor receptors promote the localization and activation of lipid-modified RAS (step 2) at the inner cell membrane leaflet (step 4). Activated RAS then selectively activates kinases, such as ERK1/ERK2 and other pathways, such as the PI3K/AKT pathway. RAS also blocks the tumor-suppressing activity of TGF-β1 by linking this pathway to ERK1/ERK2 signaling pathways (step 5). This linkage promotes the proinvasion properties of TGF-β1. Activated ERK1/ERK2 must translocate to the nucleus or cell-adhesion sites (known as ‘focal contacts’) to have access to target proteins that regulate EMT, motility and/or invasion. ERK1-regulated and ERK2-regulated gene expression (e.g. MMP9) further modifies the microenvironment of the tumor cell, thereby affecting the activation status of the integrin–growth factor receptor signaling pathway. This downstream consequence of RAS–ERK1–ERK2 activation and the reversal of steps 1–5 have profound effects on the phenotype even if other pathways are mutated. Abbreviations: AKT, protein kinase B; ECM, extracellular matrix; EMT, epithelial–mesenchymal transition; ERK1, extracellular signal-regulated kinase 1; ERK2, extracellular signal-regulated kinase 2; MMP, matrix metalloproteinase; PI3K, phosphatidylinoinositol 3-kinase; TGF, transforming growth factor.
Paper: Mechanisms of Disease: epithelial–mesenchymal transition—does cellular plasticity fuel neoplastic progression?. Eva A Turley, et al. Nat Clin Pract Oncol. ;5(5):280-290. PMC2846172, F5
Pathway figure: Microenvironmental and spatial regulation of signaling pathways controlling EMT
